(2Z,4E)-2,8-dihydroxy-8-methyl-6-oxonona-2,4-dienoate (cpd47905) in ModelSEED biochemistry

formula C10H13O5, charge -1, mass 213.21; SMILES CC(C)(O)CC(=O)/C=C/C=C(\O)C(=O)[O-]; InChIKey BHPBEAQJPLVXFJ-LHOHZTISSA-M

MetaCyc CPD-24219

Formed in:
- O2 + 3-(2-hydroxy-2-methylpropyl)benzene-1,2-diol => H+ + (2Z,4E)-2,8-dihydroxy-8-methyl-6-oxonona-2,4-dienoate (rxn60593)
Consumed in:
- H2O + (2Z,4E)-2,8-dihydroxy-8-methyl-6-oxonona-2,4-dienoate => H+ + 3-hydroxy-3-methylbutanoate + (2Z)-2-hydroxypenta-2,4-dienoate (rxn58365)